A drug

Properties:
Formula: C9H11ClN2O. C7H8O3S
Exact mass: 370.0754
Mol weight: 370.85

Efficacy:
Analgesic, Nicotinic acetylcholine receptor partial agonist

Targets:
CHRNA3/CHRNB4
CHRNA4/CHRNB2

Pathways of the targets:
Neuroactive ligand-receptor interaction (hsa04080)
Cholinergic synapse (hsa04725)

This drug is Tebanicline tosylate (USAN).
KEGG drug D06016

Classification:
Target-based classification of drugs > Ion channels > Ligand-gated ion channels > Acetylcholine (nicotinic) > CHRNA3/CHRNB4
Target-based classification of drugs > Ion channels > Ligand-gated ion channels > Acetylcholine (nicotinic) > CHRNA4/CHRNB2

Cross-references:
CAS: 198283-74-8
PubChem: 47207674
LigandBox: D06016
